Regulon: YtcD regulon
Species: Bacillus pumilus SAFR-032
Database: RegPrecise 3
Regulator family: HxlR
Regulator locus tag: BPUM_2662
Regulog: YtcD - Bacillales
Regulator type: Transcription factor
Regulation mode: activator
Size: 3 genes in 2 operons
Method: comparative genomics reconstruction; positions are relative to the first gene's start codon

Regulated operons:
Operon ytbD-ytbE
  Site: AAAAGTACGTACTTTT at -101 (score 6.3)
  ytbD (BPUM_2663): Putative transporter, MFS family
  ytbE (BPUM_2664): Putative aldo/keto reductase
Operon ytcD
  Site: AAAAGTACGTACTTTT at -37 (score 6.3)
  ytcD (BPUM_2662): Transcriptional regulator, HxlR family
